Relations of Homo sapiens WNT5A in NCI Pathway Interaction Database, through Pathway Commons
The pairs below are inferred automatically from reactions and complexes. Any citations are for those, not for the pair itself.

WNT5A catalyses a step that precedes the step catalysed by SLC24A1 [PMID 1313429, 1708307, 3919143, 7683662, 7750573, 8125934 and 34 more]; SLC24A2 [PMID 1313429, 1708307, 3919143, 7683662, 7750573, 8125934 and 34 more].